HNRNPD: innate immunity interactions
Curated in InnateDB. Organism: Homo sapiens.

- EEB physically associates with HNRNPD (physical association). anti bait coimmunoprecipitation, epithelial cell, prostate gland, PMID 24457600
- EXOSC9 and PIN1 physically associate with HNRNPD (physical association). anti bait coimmunoprecipitation, eosinophilic myeloblast, peripheral blood, PMID 16273101
- EXOSC9 physically associates with HNRNPD (physical association). anti bait coimmunoprecipitation, eosinophilic myeloblast, peripheral blood, PMID 16273101
- HNRNPD and ELAVL1 physically associate with PIN1 (physical association). coimmunoprecipitation, T cell, peripheral blood mononuclear cell, PMID 17082615
- HNRNPD physically associates with CSF2 mRNA (physical association; CSF2 DNA). anti bait coimmunoprecipitation, T cell, peripheral blood mononuclear cell, PMID 17082615
- HNRNPD physically associates with CSF2 mRNA (physical association; CSF2 DNA). anti bait coimmunoprecipitation, eosinophilic myeloblast, peripheral blood, PMID 16273101
- HNRNPD physically associates with ELAVL1 (physical association). anti bait coimmunoprecipitation, eosinophilic myeloblast, peripheral blood, PMID 18188456
- HNRNPD physically associates with TGFB1 mRNA (physical association). anti bait coimmunoprecipitation, eosinophilic myeloblast, peripheral blood, PMID 18188456
- PIN1 physically associates with HNRNPD (physical association). anti bait coimmunoprecipitation, eosinophilic myeloblast, peripheral blood, PMID 16273101
- PIN1 physically associates with HNRNPD (physical association). coimmunoprecipitation, T cell, peripheral blood mononuclear cell, PMID 17082615